ANKEF1 (Homo sapiens): relations recorded in Comparative Toxicogenomics Database
This database curates links between chemicals and genes. Its gene-to-gene pairs are inferred by rule, often only because both genes are linked to the same chemical, so the cited papers may not show a direct effect.

ANKEF1 has its expression controlled by NOG [PMID 27188386]; PPARA [PMID 19710929].
ANKEF1 has its state changed by AQP7 [PMID 11972053, 32406909]; AQP9 [PMID 11972053, 19341753, 32406909]; AS3MT [PMID 28537708, 32406909]; CTSL [PMID 23968587, 32406909]; CXCL8 [PMID 25435355, 28238931]; GSTO1 [PMID 16930657, 32406909]; HSPA1A [PMID 25435355, 31730894]; PNP [PMID 12928150, 19248796, 32406909]; SLCO1B1 [PMID 16479312, 32406909].
ANKEF1 is affected by 17beta-estradiol [PMID 21185374]; 4,4'-sulfonyldiphenol [PMID 27685785]; BKM120 [PMID 36139627]; aristolochic acid A [PMID 33212167]; arsenite(3-) [PMID 32406909]; benzo[a]pyrene [PMID 20106945, 21632981, 22316170, 25435355]; cisplatin [PMID 27594783]; copper(II) sulfate [PMID 19549813]; crocidolite asbestos [PMID 25351596]; cyclosporin A [PMID 20106945, 25562108]; dorsomorphin [PMID 27188386]; doxorubicin [PMID 29803840]; entinostat [PMID 26272509, 27188386]; ivermectin [PMID 32959892]; methyl methanesulfonate [PMID 23649840]; methylmercury chloride [PMID 28001369]; pirinixic acid [PMID 19710929]; quercetin [PMID 21632981]; silicon dioxide [PMID 25351596]; sotorasib [PMID 36139627]; thimerosal [PMID 27188386]; trametinib [PMID 36139627]; urethane [PMID 28818685]; valproic acid [PMID 24935251, 26272509, 27188386, 28001369]; zoledronic acid [PMID 20977926].
ANKEF1 is in a complex with G3BP1.